# tRNA Gly
KEGG ortholog K14225
Symbol: tRNA-Gly

Pathways
  Aminoacyl-tRNA biosynthesis (map00970)

Functional classification
  KEGG Orthology (KO) > Brite Hierarchies > RNA family > Non-coding RNAs
  Non-coding RNAs > Transfer RNA

Genes in model organisms
  Homo sapiens (human): TRG-GCC2-4, TRG-TCC4-1, TRG-TCC2-6, TRG-TCC2-5, TRG-CCC5-1, TRG-TCC2-1, TRG-TCC2-3, TRV-CAC8-1, TRG-GCC1-4, TRG-GCC2-5, TRG-TCC2-4, TRG-TCC3-1, TRG-GCC2-2, TRG-GCC1-3, TRG-CCC2-1, TRG-GCC1-2, TRG-TCC2-2, TRG-GCC4-1, TRG-CCC3-1, TRG-GCC1-5, TRG-CCC1-2, TRG-GCC2-3, TRG-GCC1-1, TRG-GCC2-1, TRNAV-CAC, TRG-CCC6-1, TRG-CCC4-1, TRNAG-CCC, MT-TG, TRG-CCC2-2, TRG-CCC1-1, TRG-GCC2-6, TRG-TCC1-1, TRG-GCC3-1
  Mus musculus (house mouse): mt-Tg
  Drosophila melanogaster (fruit fly): trnG
  Caenorhabditis elegans (nematode): CELE_B0244.13, C06B8.15, C12C8.5, C12C8.7, C28G1.7, F10C1.16, F17H10.8, F49D11.12, F49D11.13, K04C2.9, K09C8.11, R04E5.13, R04E5.14, R04E5.16, R04E5.17, T04D3.10, T10B10.13, T10B10.14, T22A3.11, Y37B11A.4, Y39G10AL.5, ZC132.10, ZK154.8, KEF34_t20
  Saccharomyces cerevisiae (budding yeast): YNCB0005C, SUF16, YNCD0001W, YNCD0020W, SUF3, YNCE0004C, SUF20, YNCF0008C, SUF4, YNCG0039W, YNCG0043C, YNCJ0017C, SUF23, YNCM0007C, SUF6, SUF1, YNCO0004C, SUF17, SUF5, YNCP0009W, YNCP0023W, tG(UCC)Q
  Arabidopsis thaliana (thale cress): AT1G04320, AT1G06860, AT1G06880, AT1G08240, AT1G12590, AT1G60580, AT1G60820, AT1G60840, AT1G60910, AT1G71700, AT2G07756, AT2G27850, AT2G29030, AT2G30180, AT2G30190, AT2G30450, AT2G42420, AT2G47740, AT3G06105, AT3G44955, AT3G46585, AT3G53965, AT3G58165, AT3G61715, AT3G62735, AT4G10815, AT4G18815, AT4G24025, AT4G32475, AT5G02025, AT5G07135, AT5G11225, AT5G11325, AT5G19095, AT5G43535, AT5G45745, AT5G53487, AT5G59385, AT5G59395, AT5G66817, trnG, trnG(GCC)
  Escherichia coli K-12 MG1655: glyW, glyU, glyT, glyV, glyX, glyY
  Bacillus subtilis subsp. subtilis 168: trnJ-Gly, trnI-Gly, trnD-Gly, trnB-Gly1, trnB-Gly2, trnE-Gly, trnSL-Gly1
  Rattus norvegicus (rat): Trng
  Danio rerio (zebrafish): mt-tg
  Schizosaccharomyces pombe (fission yeast): SPOM_SPCTRNAGLY.10, SPOM_SPCTRNAGLY.11, SPOM_SPCTRNAGLY.12, SPOM_SPBTRNAGLY.04, SPOM_SPBTRNAGLY.05, SPOM_SPBTRNAGLY.09, SPOM_SPBTRNAGLY.08, SPOM_SPBTRNAGLY.07, SPOM_SPBTRNAGLY.03, SPOM_SPBTRNAGLY.06, SPOM_SPATRNAGLY.02, SPOM_SPATRNAGLY.01, ScpofMt22
  Oryza sativa japonica (Japanese rice): OrsajCt125
  Mycobacterium tuberculosis H37Rv: glyU, glyV, glyT
  Pseudomonas aeruginosa PAO1: PA0729.1, PA2583.1, PA2819.1, PA2819.2, PA4277.2
  Synechocystis sp. PCC 6803: trnG-CCC, trnG-GCC, trnG-UCC
